The interactome space of the edible plants associated to colon cancer
Exploring mechanisms of diet-colon cancer associations through candidate molecular interaction networks. David Westergaard, et al. BMC Genomics. 2014;15(1):380. PMC4055784, F2

The interactome space of the edible plants associated to colon cancer. (A) (i) The pie chart offers information for the compounds present in these edible plants; phytochemicals found as exact match in ChEMBL (orange), phytochemicals having at least one similar small molecule present in ChEMBL (blue) phytochemicals that do not fulfill any of the above criteria (green); (ii) A graphical representation of how the interactome map between edible plants and candidate colon cancer protein targets was generated: (a) an edible plant (orange circle; Px) contains a phytochemical (box; Cx) which interacts directly with a target protein (green diamond; TPx) or through a first-degree neighbor (yellow diamond; Py) of TPx, (b) the phytochemical Cx is structurally similar with a compound (Cy) that interacts with the target protein (TPx). Straight lines represent verified interactions while dashed lines represent predictions; (iii) The Venn diagram shows the overlap between the proteins in the three candidate colon cancer target sets; (B) A plant-protein interaction network based on the interactions between phytochemicals, FDA approved colon cancer drug targets and their first-degree neighbors. The size of the plant node is proportional to the number of proteins that its molecular components target. The width of the edge connecting two plants reflects how many protein targets the plants share. (C) A plant-protein interaction network using as a candidate target space the KEGG colon cancer pathway. (D) A plant-protein interaction network using as a candidate target space the colon cancer prognostic gene signatures (Oh et al., 2012) []. The color of the nodes in (B)-(D) is according to (Aii).

Text mining of the figure suggests these Homo sapiens genes: RAN, ACHE, GRAP
Text mining of the figure suggests these Mus musculus genes: tp, Ran, te, am, Ache, Grap
